MNXR173330: 1-O-Sinapoyl-beta-D-glucose:(S)-malate O-sinapoyltransferase

Reaction: 1-O-(trans-sinapoyl)-beta-D-glucose + (S)-malate = beta-D-glucose + sinapoyl (S)-malate
Mass and charge balanced.
EC numbers: 2.3.1.92 (sinapoylglucose--malate O-sinapoyltransferase)

The same reaction in each source database:
- ModelSEED rxn15399 (1-O-Sinapoyl-beta-D-glucose:(S)-malate O-sinapoyltransferase; 1-O-sinapoyl-beta-D-glucose:(S)-malate O-sinapoyltransferase; 1-sinapoylglucose-L-malate sinapoyltransferase; R03323; sinapoylglucose-malate O-sinapoyltransferase; sinapoylglucose:malate sinapoyltransferase): L-Malate + 1-O-Sinapoyl-beta-D-glucose = beta-D-Glucose + Sinapoyl malate
- ModelSEED rxn17487 (sinapoylglucose-malate O-sinapoyltransferase; 1-O-Sinapoyl-beta-D-glucose:(S)-malate O-sinapoyltransferase; 1-O-sinapoyl-beta-D-glucose:(S)-malate O-sinapoyltransferase; 1-sinapoylglucose-L-malate sinapoyltransferase; 2.3.1.92-RXN.v; sinapoylglucose:malate sinapoyltransferase): L-Malate + 1-O-Sinapoyl-beta-D-glucose = beta-D-Glucose + Sinapoyl malate
